iECOK1_1307: Transport, Inner Membrane (part 1 of 2)
Organism: Escherichia coli IHE3034
325 reactions and 230 genes.

1. 2-Acyl-sn-glycero-3-phosphatidate (n-C12:0) transporter via facilitated diffusion (periplasm)
   2-dodecanoyl-sn-glycerol 3-phosphate [periplasm] → 2-dodecanoyl-sn-glycerol 3-phosphate [cytosol]
   Genes: lplT [ECOK1_3239]

2. 2-Acyl-sn-glycero-3-phosphatidate (n-C14:0) transporter via facilitated diffusion (periplasm)
   2-tetradecanoyl-sn-glycerol 3-phosphate [periplasm] → 2-tetradecanoyl-sn-glycerol 3-phosphate [cytosol]
   Genes: lplT [ECOK1_3239]

3. 2-Acyl-sn-glycero-3-phosphatidate (n-C14:1) transporter via facilitated diffusion (periplasm)
   2-tetradec-7-enoyl-sn-glycerol 3-phosphate [periplasm] → 2-tetradec-7-enoyl-sn-glycerol 3-phosphate [cytosol]
   Genes: lplT [ECOK1_3239]

4. 2-Acyl-sn-glycero-3-phosphatidate (n-C16:0) transporter via facilitated diffusion (periplasm)
   2-hexadecanoyl-sn-glycerol 3-phosphate [periplasm] → 2-hexadecanoyl-sn-glycerol 3-phosphate [cytosol]
   Genes: lplT [ECOK1_3239]

5. 2-Acyl-sn-glycero-3-phosphatidate (n-C16:1) transporter via facilitated diffusion (periplasm)
   2-hexadec-9-enoyl-sn-glycerol 3-phosphate [periplasm] → 2-hexadec-9-enoyl-sn-glycerol 3-phosphate [cytosol]
   Genes: lplT [ECOK1_3239]

6. 2-Acyl-sn-glycero-3-phosphatidate (n-C18:0) transporter via facilitated diffusion (periplasm)
   2-octadecanoyl-sn-glycerol 3-phosphate [periplasm] → 2-octadecanoyl-sn-glycerol 3-phosphate [cytosol]
   Genes: lplT [ECOK1_3239]

7. 2-Acyl-sn-glycero-3-phosphatidate (n-C18:1) transporter via facilitated diffusion (periplasm)
   2-octadec-11-enoyl-sn-glycerol 3-phosphate [periplasm] → 2-octadec-11-enoyl-sn-glycerol 3-phosphate [cytosol]
   Genes: lplT [ECOK1_3239]

8. 2-Acyl-sn-glycero-3-phosphoethanolamine (n-C12:0) transporter via facilitated diffusion (periplasm)
   2-Acyl-sn-glycero-3-phosphoethanolamine (n-C12:0) [periplasm] → 2-Acyl-sn-glycero-3-phosphoethanolamine (n-C12:0) [cytosol]
   Genes: lplT [ECOK1_3239]

9. 2-Acyl-sn-glycero-3-phosphoethanolamine (n-C14:0) transporter via facilitated diffusion (periplasm)
   2-Acyl-sn-glycero-3-phosphoethanolamine (n-C14:0) [periplasm] → 2-Acyl-sn-glycero-3-phosphoethanolamine (n-C14:0) [cytosol]
   Genes: lplT [ECOK1_3239]

10. 2-Acyl-sn-glycero-3-phosphoethanolamine (n-C14:1) transporter via facilitated diffusion (periplasm)
   2-Acyl-sn-glycero-3-phosphoethanolamine (n-C14:1) [periplasm] → 2-Acyl-sn-glycero-3-phosphoethanolamine (n-C14:1) [cytosol]
   Genes: lplT [ECOK1_3239]

11. 2-Acyl-sn-glycero-3-phosphoethanolamine (n-C16:0) transporter via facilitated diffusion (periplasm)
   2-Acyl-sn-glycero-3-phosphoethanolamine (n-C16:0) [periplasm] → 2-Acyl-sn-glycero-3-phosphoethanolamine (n-C16:0) [cytosol]
   Genes: lplT [ECOK1_3239]

12. 2-Acyl-sn-glycero-3-phosphoethanolamine (n-C16:1) transporter via facilitated diffusion (periplasm)
   2-Acyl-sn-glycero-3-phosphoethanolamine (n-C16:1) [periplasm] → 2-Acyl-sn-glycero-3-phosphoethanolamine (n-C16:1) [cytosol]
   Genes: lplT [ECOK1_3239]

13. 2-Acyl-sn-glycero-3-phosphoethanolamine (n-C18:0) transporter via facilitated diffusion (periplasm)
   2-Acyl-sn-glycero-3-phosphoethanolamine (n-C18:0) [periplasm] → 2-Acyl-sn-glycero-3-phosphoethanolamine (n-C18:0) [cytosol]
   Genes: lplT [ECOK1_3239]

14. 2-Acyl-sn-glycero-3-phosphoethanolamine (n-C18:1) transporter via facilitated diffusion (periplasm)
   2-Acyl-sn-glycero-3-phosphoethanolamine (n-C18:1) [periplasm] → 2-Acyl-sn-glycero-3-phosphoethanolamine (n-C18:1) [cytosol]
   Genes: lplT [ECOK1_3239]

15. 2-Acyl-sn-glycero-3-phosphoglycerol (n-C12:0) transporter via facilitated diffusion (periplasm)
   2-Acyl-sn-glycero-3-phosphoglycerol (n-C12:0) [periplasm] → 2-Acyl-sn-glycero-3-phosphoglycerol (n-C12:0) [cytosol]
   Genes: lplT [ECOK1_3239]

16. 2-Acyl-sn-glycero-3-phosphoglycerol (n-C14:0) transporter via facilitated diffusion (periplasm)
   2-Acyl-sn-glycero-3-phosphoglycerol (n-C14:0) [periplasm] → 2-Acyl-sn-glycero-3-phosphoglycerol (n-C14:0) [cytosol]
   Genes: lplT [ECOK1_3239]

17. 2-Acyl-sn-glycero-3-phosphoglycerol (n-C14:1) transporter via facilitated diffusion (periplasm)
   2-Acyl-sn-glycero-3-phosphoglycerol (n-C14:1) [periplasm] → 2-Acyl-sn-glycero-3-phosphoglycerol (n-C14:1) [cytosol]
   Genes: lplT [ECOK1_3239]

18. 2-Acyl-sn-glycero-3-phosphoglycerol (n-C16:0) transporter via facilitated diffusion (periplasm)
   2-Acyl-sn-glycero-3-phosphoglycerol (n-C16:0) [periplasm] → 2-Acyl-sn-glycero-3-phosphoglycerol (n-C16:0) [cytosol]
   Genes: lplT [ECOK1_3239]

19. 2-Acyl-sn-glycero-3-phosphoglycerol (n-C16:1) transporter via facilitated diffusion (periplasm)
   2-Acyl-sn-glycero-3-phosphoglycerol (n-C16:1) [periplasm] → 2-Acyl-sn-glycero-3-phosphoglycerol (n-C16:1) [cytosol]
   Genes: lplT [ECOK1_3239]

20. 1,2 diacylglycerol transport via flipping (periplasm to cytoplasm, n-C12:0)
   1,2-Diacyl-sn-glycerol (didodecanoyl, n-C12:0) [periplasm] → 1,2-Diacyl-sn-glycerol (didodecanoyl, n-C12:0) [cytosol]

21. 2-Acyl-sn-glycero-3-phosphoglycerol (n-C18:0) transporter via facilitated diffusion (periplasm)
   2-Acyl-sn-glycero-3-phosphoglycerol (n-C18:0) [periplasm] → 2-Acyl-sn-glycero-3-phosphoglycerol (n-C18:0) [cytosol]
   Genes: lplT [ECOK1_3239]

22. 2-Acyl-sn-glycero-3-phosphoglycerol (n-C18:1) transporter via facilitated diffusion (periplasm)
   2-Acyl-sn-glycero-3-phosphoglycerol (n-C18:1) [periplasm] → 2-Acyl-sn-glycero-3-phosphoglycerol (n-C18:1) [cytosol]
   Genes: lplT [ECOK1_3239]

23. 1,2 diacylglycerol transport via flipping (periplasm to cytoplasm, n-C14:0)
   1,2-Diacyl-sn-glycerol (ditetradecanoyl, n-C14:0) [periplasm] → 1,2-Diacyl-sn-glycerol (ditetradecanoyl, n-C14:0) [cytosol]

24. 1,2 diacylglycerol transport via flipping (periplasm to cytoplasm, n-C14:1)
   1,2-Diacyl-sn-glycerol (ditetradec-7-enoyl, n-C14:1) [periplasm] → 1,2-Diacyl-sn-glycerol (ditetradec-7-enoyl, n-C14:1) [cytosol]

25. 1,2 diacylglycerol transport via flipping (periplasm to cytoplasm, n-C16:0)
   1,2-Diacyl-sn-glycerol (dihexadecanoyl, n-C16:0) [periplasm] → 1,2-Diacyl-sn-glycerol (dihexadecanoyl, n-C16:0) [cytosol]

26. 1,2 diacylglycerol transport via flipping (periplasm to cytoplasm, n-C16:1)
   1,2-Diacyl-sn-glycerol (dihexadec-9-enoyl, n-C16:1) [periplasm] → 1,2-Diacyl-sn-glycerol (dihexadec-9-enoyl, n-C16:1) [cytosol]

27. 1,2 diacylglycerol transport via flipping (periplasm to cytoplasm, n-C18:0)
   1,2-Diacyl-sn-glycerol (dioctadecanoyl, n-C18:0) [periplasm] → 1,2-Diacyl-sn-glycerol (dioctadecanoyl, n-C18:0) [cytosol]

28. 1,2 diacylglycerol transport via flipping (periplasm to cytoplasm, n-C18:1)
   1,2-Diacyl-sn-glycerol (dioctadec-11-enoyl, n-C18:1) [periplasm] → 1,2-Diacyl-sn-glycerol (dioctadec-11-enoyl, n-C18:1) [cytosol]

29. (R)-Propane-1,2-diol facilitated transport (periplasm)
   (R)-Propane-1,2-diol [periplasm] ⇌ (R)-Propane-1,2-diol [cytosol]

30. (S)-Propane-1,2-diol facilitated transport (periplasm)
   (S)-Propane-1,2-diol [periplasm] ⇌ (S)-Propane-1,2-diol [cytosol]

31. 1,4-alpha-D-glucan transport via ABC system (periplasm)
   1,4-alpha-D-glucan [periplasm] + ATP [cytosol] + H2O [cytosol] → 1,4-alpha-D-glucan [cytosol] + ADP [cytosol] + H+ [cytosol] + Phosphate [cytosol]
   Genes: malE [ECOK1_4520] and malF [ECOK1_4519] and malG [ECOK1_4518] and malK [ECOK1_4521]

32. 2,3-diaminopropionate transport in via proton symport
   2,3-diaminopropionate [periplasm] + H+ [periplasm] → 2,3-diaminopropionate [cytosol] + H+ [cytosol]

33. 3-hydroxypropionate transport via proton symport (periplasm)
   3-Hydroxypropanoate [cytosol] + H+ [cytosol] → 3-Hydroxypropanoate [periplasm] + H+ [periplasm]

34. Acetoacetate transport via proton symport  (periplasm)
   Acetoacetate [periplasm] + H+ [periplasm] ⇌ Acetoacetate [cytosol] + H+ [cytosol]
   Genes: ECOK1_2458

35. 5-Dehydro-D-gluconate transport via proton symport, reversible (periplasm)
   5-Dehydro-D-gluconate [periplasm] + H+ [periplasm] ⇌ 5-Dehydro-D-gluconate [cytosol] + H+ [cytosol]
   Genes: idnT [ECOK1_4782]

36. Acetaldehyde reversible transport (periplasm)
   Acetaldehyde [periplasm] ⇌ Acetaldehyde [cytosol]
   Genes: none (spontaneous)

37. 5-Methylthio-D-ribose transport via proton symport (periplasm)
   5-Methylthio-D-ribose [cytosol] + H+ [cytosol] → 5-Methylthio-D-ribose [periplasm] + H+ [periplasm]

38. N-Acetyl-D-glucosamine transport via PEP:Pyr PTS  (periplasm)
   N-Acetyl-D-glucosamine [periplasm] + Phosphoenolpyruvate [cytosol] → N-Acetyl-D-glucosamine 6-phosphate [cytosol] + Pyruvate [cytosol]
   Genes: (crr [ECOK1_2734] and ptsG [ECOK1_1208] and ptsH [ECOK1_2732] and ptsI [ECOK1_2733]) or (nagE [ECOK1_0680] and ptsH [ECOK1_2732] and ptsI [ECOK1_2733])

39. Pyruvate reversible transport via proton symport (periplasm)
   H+ [periplasm] + Pyruvate [periplasm] ⇌ H+ [cytosol] + Pyruvate [cytosol]

40. N-acetyl-D-mannosamine transport via PTS  (periplasm)
   N-Acetyl-D-mannosamine [periplasm] + Phosphoenolpyruvate [cytosol] → N-Acetyl-D-mannosamine 6-phosphate [cytosol] + Pyruvate [cytosol]
   Genes: manX [ECOK1_1934] and manY [ECOK1_1935] and manZ [ECOK1_1936] and ptsH [ECOK1_2732] and ptsI [ECOK1_2733]

41. N-acetylmuramate transport via PEP:Pyr PTS (periplasm)
   N-Acetylmuramate [periplasm] + Phosphoenolpyruvate [cytosol] → N-acetylmuramate 6-phosphate [cytosol] + Pyruvate [cytosol]
   Genes: crr [ECOK1_2734] and murP [ECOK1_2744] and ptsH [ECOK1_2732] and ptsI [ECOK1_2733]

42. N-acetylneuraminate proton symport (periplasm)
   N-Acetylneuraminate [periplasm] + H+ [periplasm] → N-Acetylneuraminate [cytosol] + H+ [cytosol]
   Genes: nanT1 [ECOK1_3638]

43. O-Acetyl-L-serine export via facilitated transport
   O-Acetyl-L-serine [cytosol] → O-Acetyl-L-serine [periplasm]
   Genes: ECOK1_2922 or eamA [ECOK1_1687]

44. Acetate reversible transport via proton symport (periplasm)
   Acetate [periplasm] + H+ [periplasm] ⇌ Acetate [cytosol] + H+ [cytosol]

45. Na+/Acetate symport (periplasm)
   Acetate [periplasm] + Sodium [periplasm] → Acetate [cytosol] + Sodium [cytosol]
   Genes: actP [ECOK1_4572]

46. Adenine transport via proton symport (reversible) (periplasm)
   Adenine [periplasm] + H+ [periplasm] ⇌ Adenine [cytosol] + H+ [cytosol]
   Genes: yicE [ECOK1_4096] or ECOK1_4117

47. Adenosine transport in via proton symport (periplasm)
   Adenosine [periplasm] + H+ [periplasm] → Adenosine [cytosol] + H+ [cytosol]
   Genes: nupG [ECOK1_3353] or nupC [ECOK1_2708]

48. Adenosine transport in via proton symport (periplasm)
   Adenosine [periplasm] + H+ [periplasm] ⇌ Adenosine [cytosol] + H+ [cytosol]
   Genes: ECOK1_2722

49. 2-oxoglutarate reversible transport via symport (periplasm)
   2-Oxoglutarate [periplasm] + H+ [periplasm] ⇌ 2-Oxoglutarate [cytosol] + H+ [cytosol]
   Genes: kgtP [ECOK1_2930]

50. Adenosylcobalamin transport via ABC system (periplasm)
   Adenosylcobalamin [periplasm] + ATP [cytosol] + H2O [cytosol] → Adenosylcobalamin [cytosol] + ADP [cytosol] + H+ [cytosol] + Phosphate [cytosol]
   Genes: btuC [ECOK1_1831] and btuD [ECOK1_1829] and btuF [ECOK1_0161]

51. D-alanyl-D-alanine (DalaDala) transport via ABC system (periplasm)
   D-Alanyl-D-alanine [periplasm] + ATP [cytosol] + H2O [cytosol] → ADP [cytosol] + D-Alanyl-D-alanine [cytosol] + H+ [cytosol] + Phosphate [cytosol]
   Genes: dppA [ECOK1_3990] and dppB [ECOK1_3989] and dppC [ECOK1_3988] and dppD [ECOK1_3987] and dppF [ECOK1_3986]

52. L-alanine transport via ABC system (periplasm)
   L-Alanine [periplasm] + ATP [cytosol] + H2O [cytosol] → ADP [cytosol] + L-Alanine [cytosol] + H+ [cytosol] + Phosphate [cytosol]
   Genes: livF [ECOK1_3876] and livG [ECOK1_3877] and ECOK1_3879 and livJ [ECOK1_3883] and livM [ECOK1_3878]

53. L-alanine transport in via proton symport (periplasm)
   L-Alanine [periplasm] + H+ [periplasm] ⇌ L-Alanine [cytosol] + H+ [cytosol]

54. L-alanine transport in via proton symport (periplasm)
   L-Alanine [periplasm] + H+ [periplasm] → L-Alanine [cytosol] + H+ [cytosol]
   Genes: cycA [ECOK1_4728]

55. L-alanine transport in via sodium symport (periplasm)
   L-Alanine [periplasm] + Sodium [periplasm] → L-Alanine [cytosol] + Sodium [cytosol]
   Genes: agcS [ECOK1_0007]

56. Allantoin transport in via proton symport (periplasm)
   Allantoin [periplasm] + H+ [periplasm] ⇌ Allantoin [cytosol] + H+ [cytosol]
   Genes: ECOK1_0493

57. D-allose transport via ABC system (periplasm)
   D-Allose [periplasm] + ATP [cytosol] + H2O [cytosol] → ADP [cytosol] + D-Allose [cytosol] + H+ [cytosol] + Phosphate [cytosol]
   Genes: ECOK1_4600 and ECOK1_4601 and alsC

58. L-ascorbate transport via PEP:Pyr PTS (periplasm)
   L-Ascorbate [periplasm] + Phosphoenolpyruvate [cytosol] → L-ascorbate-6-phosphate [cytosol] + Pyruvate [cytosol]
   Genes: ptsH [ECOK1_2732] and ptsI [ECOK1_2733] and ulaC [ECOK1_4709] and ulaB [ECOK1_4708] and ulaA [ECOK1_4707]

59. L-asparagine transport via ABC system (periplasm)
   L-Asparagine [periplasm] + ATP [cytosol] + H2O [cytosol] → ADP [cytosol] + L-Asparagine [cytosol] + H+ [cytosol] + Phosphate [cytosol]

60. L-asparagine reversible transport via proton symport (periplasm)
   L-Asparagine [periplasm] + H+ [periplasm] ⇌ L-Asparagine [cytosol] + H+ [cytosol]
   Genes: ansP [ECOK1_1615]

61. Aerobactin transport via ABC system (periplasm)
   Aerobactin [periplasm] + ATP [cytosol] + H2O [cytosol] → ADP [cytosol] + Aerobactin [cytosol] + H+ [cytosol] + Phosphate [cytosol]
   Genes: fhuB [ECOK1_0156] and fhuC [ECOK1_0154] and fhuD [ECOK1_0155]

62. Arbutin transport via PEP:Pyr PTS (periplasm)
   Arbutin [periplasm] + Phosphoenolpyruvate [cytosol] → Arbutin 6-phosphate [cytosol] + Pyruvate [cytosol]
   Genes: (bglF [ECOK1_4170] and ptsH [ECOK1_2732] and ptsI [ECOK1_2733]) or (ascF [ECOK1_3087] and ptsH [ECOK1_2732] and ptsI [ECOK1_2733])

63. L-aspartate transport via ABC system (periplasm), EC 3.6.3.21
   L-Aspartate [periplasm] + ATP [cytosol] + H2O [cytosol] → ADP [cytosol] + L-Aspartate [cytosol] + H+ [cytosol] + Phosphate [cytosol]
   Genes: gltI [ECOK1_0658] and gltJ [ECOK1_0657] and gltK [ECOK1_0656] and gltL [ECOK1_0655]

64. L-aspartate transport in via proton symport (periplasm)
   L-Aspartate [periplasm] + H+ [periplasm] ⇌ L-Aspartate [cytosol] + H+ [cytosol]

65. Aspartate transport via proton symport (2 H) (periplasm)
   L-Aspartate [periplasm] + 2 H+ [periplasm] → L-Aspartate [cytosol] + 2 H+ [cytosol]
   Genes: dctA [ECOK1_3968]

66. L-asparate transport via proton symport (3 H) (periplasm)
   L-Aspartate [periplasm] + 3 H+ [periplasm] → L-Aspartate [cytosol] + 3 H+ [cytosol]
   Genes: dcuA [ECOK1_4650] or dcuB [ECOK1_4634]

67. L-aspartate transport in via proton symport (periplasm)
   L-Aspartate [periplasm] + H+ [periplasm] → L-Aspartate [cytosol] + H+ [cytosol]
   Genes: gltP [ECOK1_4583]

68. Biotin transport via proton symport (periplasm)
   Biotin [periplasm] + H+ [periplasm] → Biotin [cytosol] + H+ [cytosol]

69. Beta-alanine transport in via proton symport (periplasm)
   Beta-Alanine [periplasm] + H+ [periplasm] → Beta-Alanine [cytosol] + H+ [cytosol]
   Genes: cycA [ECOK1_4728]

70. Butanesulfonate transport via ABC system (periplasm)
   ATP [cytosol] + Butanesulfonate [periplasm] + H2O [cytosol] → ADP [cytosol] + Butanesulfonate [cytosol] + H+ [cytosol] + Phosphate [cytosol]
   Genes: (hisQ [ECOK1_1003] and ssuB [ECOK1_1000] and ssuC [ECOK1_1001]) or (tauA [ECOK1_0347] and tauB [ECOK1_0348] and tauC [ECOK1_0349])

71. Butyrate transport via proton symport, reversible (periplasm)
   Butyrate (n-C4:0) [periplasm] + H+ [periplasm] ⇌ Butyrate (n-C4:0) [cytosol] + H+ [cytosol]
   Genes: ECOK1_2458

72. Chitobiose transport via PEP:Pyr PTS (periplasm)
   N,N'-diacetylchitobiose [periplasm] + Phosphoenolpyruvate [cytosol] → Diacetylchitobiose-6-phosphate [cytosol] + Pyruvate [cytosol]
   Genes: ptsI [ECOK1_2733]

73. Cobinamide transport via ABC system (uptake, periplasm), EC 3.6.3.33
   ATP [cytosol] + Cobinamide [periplasm] + H2O [cytosol] → ADP [cytosol] + Cobinamide [cytosol] + H+ [cytosol] + Phosphate [cytosol]
   Genes: btuC [ECOK1_1831] and btuD [ECOK1_1829] and btuF [ECOK1_0161]

74. Cob(1)alamin transport via ABC system (periplasm), EC 3.6.3.33
   ATP [cytosol] + Cob(I)alamin [periplasm] + H2O [cytosol] → ADP [cytosol] + Cob(I)alamin [cytosol] + H+ [cytosol] + Phosphate [cytosol]
   Genes: btuC [ECOK1_1831] and btuD [ECOK1_1829] and btuF [ECOK1_0161]

75. CO2 transporter via diffusion (periplasm)
   CO2 [periplasm] ⇌ CO2 [cytosol]
   Genes: none (spontaneous)

76. L-Cysteinylglycine (Cys-Gly) transport via ABC system (periplasm)
   ATP [cytosol] + Cys Gly [periplasm] + H2O [cytosol] → ADP [cytosol] + Cys Gly [cytosol] + H+ [cytosol] + Phosphate [cytosol]
   Genes: dppA [ECOK1_3990] and dppB [ECOK1_3989] and dppC [ECOK1_3988] and dppD [ECOK1_3987] and dppF [ECOK1_3986]

77. Choline transport via ABC system (periplasm)
   ATP [cytosol] + Choline [periplasm] + H2O [cytosol] → ADP [cytosol] + Choline [cytosol] + H+ [cytosol] + Phosphate [cytosol]
   Genes: ECOK1_2358 and ECOK1_2359 and ECOK1_2360 and ECOK1_2361

78. Choline transport via proton symport (periplasm)
   Choline [periplasm] + H+ [periplasm] → Choline [cytosol] + H+ [cytosol]
   Genes: betT [ECOK1_0308]

79. Coprogen transport via ABC system (periplasm)
   ATP [cytosol] + Coprogen [periplasm] + H2O [cytosol] → ADP [cytosol] + Coprogen [cytosol] + H+ [cytosol] + Phosphate [cytosol]
   Genes: fhuB [ECOK1_0156] and fhuC [ECOK1_0154] and fhuD [ECOK1_0155]

80. L-carnitine transport via ABC system (periplasm)
   ATP [cytosol] + L-Carnitine [periplasm] + H2O [cytosol] → ADP [cytosol] + L-Carnitine [cytosol] + H+ [cytosol] + Phosphate [cytosol]
   Genes: proV [ECOK1_3045] and proW [ECOK1_3046] and proX [ECOK1_3047]

81. L-carnitine outward transport (H+ antiport)
   L-Carnitine [periplasm] + H+ [periplasm] ⇌ L-Carnitine [cytosol] + H+ [cytosol]
   Genes: proP [ECOK1_4623]

82. Carnitine/butyrobetaine antiporter (periplasm)
   L-Carnitine [periplasm] + Gamma-butyrobetaine [cytosol] → L-Carnitine [cytosol] + Gamma-butyrobetaine [periplasm]
   Genes: caiT [ECOK1_0039]

83. Cytosine transport in via proton symport (periplasm)
   Cytosine [periplasm] + H+ [periplasm] → Cytosine [cytosol] + H+ [cytosol]
   Genes: codB [ECOK1_0332]

84. D-lactate transport via proton symport (periplasm)
   H+ [periplasm] + D-Lactate [periplasm] ⇌ H+ [cytosol] + D-Lactate [cytosol]
   Genes: glcA [ECOK1_3386]

85. Crotonobetaine transport via ABC system (periplasm)
   ATP [cytosol] + Crotonobetaine [periplasm] + H2O [cytosol] → ADP [cytosol] + Crotonobetaine [cytosol] + H+ [cytosol] + Phosphate [cytosol]
   Genes: proV [ECOK1_3045] and proW [ECOK1_3046] and proX [ECOK1_3047]

86. Cronobetaine outward transport (H+ antiport)
   Crotonobetaine [periplasm] + H+ [periplasm] ⇌ Crotonobetaine [cytosol] + H+ [cytosol]
   Genes: proP [ECOK1_4623]

87. Deoxyadenosine transport in via proton symport (periplasm)
   Deoxyadenosine [periplasm] + H+ [periplasm] → Deoxyadenosine [cytosol] + H+ [cytosol]
   Genes: nupG [ECOK1_3353] or nupC [ECOK1_2708]

88. D-alanine transport in via proton symport (periplasm)
   D-Alanine [periplasm] + H+ [periplasm] → D-Alanine [cytosol] + H+ [cytosol]
   Genes: cycA [ECOK1_4728]

89. M-diaminopimelic acid ABC transport (periplasm)
   Meso-2,6-Diaminoheptanedioate [periplasm] + ATP [cytosol] + H2O [cytosol] → Meso-2,6-Diaminoheptanedioate [cytosol] + ADP [cytosol] + H+ [cytosol] + Phosphate [cytosol]

90. D-cysteine uptake via ABC system (periplasm)
   ATP [cytosol] + D-Cysteine [periplasm] + H2O [cytosol] → ADP [cytosol] + D-Cysteine [cytosol] + H+ [cytosol] + Phosphate [cytosol]

91. Cytidine transport in via proton symport (periplasm)
   Cytidine [periplasm] + H+ [periplasm] → Cytidine [cytosol] + H+ [cytosol]
   Genes: nupC [ECOK1_2708] or nupG [ECOK1_3353]

92. Cytidine transport in via proton symport (periplasm)
   Cytidine [periplasm] + H+ [periplasm] ⇌ Cytidine [cytosol] + H+ [cytosol]
   Genes: ECOK1_2722

93. Deoxycytidine transport in via proton symport (periplasm)
   Deoxycytidine [periplasm] + H+ [periplasm] → Deoxycytidine [cytosol] + H+ [cytosol]
   Genes: nupC [ECOK1_2708] or nupG [ECOK1_3353]

94. 2-dehydro-3-deoxy-D-gluconate transport via proton symport, reversible (periplasm)
   2-Dehydro-3-deoxy-D-gluconate [periplasm] + H+ [periplasm] ⇌ 2-Dehydro-3-deoxy-D-gluconate [cytosol] + H+ [cytosol]
   Genes: kdgT [ECOK1_4378]

95. Deoxyguanosine transport in via proton symport (periplasm)
   Deoxyguanosine [periplasm] + H+ [periplasm] → Deoxyguanosine [cytosol] + H+ [cytosol]
   Genes: nupG [ECOK1_3353]

96. Deoxyuridine transport in via proton symport (periplasm)
   Deoxyuridine [periplasm] + H+ [periplasm] → Deoxyuridine [cytosol] + H+ [cytosol]
   Genes: nupG [ECOK1_3353] or nupC [ECOK1_2708]

97. Dihydroxyacetone transport via facilitated diffusion (periplasm)
   Dihydroxyacetone [periplasm] ⇌ Dihydroxyacetone [cytosol]

98. Ethanolamine transport in via proton symport
   Ethanolamine [periplasm] + H+ [periplasm] → Ethanolamine [cytosol] + H+ [cytosol]

99. Ethanesulfonate transport via ABC system (periplasm)
   ATP [cytosol] + Ethanesulfonate [periplasm] + H2O [cytosol] → ADP [cytosol] + Ethanesulfonate [cytosol] + H+ [cytosol] + Phosphate [cytosol]
   Genes: hisQ [ECOK1_1003] and ssuB [ECOK1_1000] and ssuC [ECOK1_1001]

100. Ethanol reversible transport via diffusion (periplasm)
   Ethanol [periplasm] ⇌ Ethanol [cytosol]
   Genes: none (spontaneous)

101. Fructose-6-phosphate transport via phosphate antiport (periplasm)
   D-Fructose 6-phosphate [periplasm] + 2 Phosphate [cytosol] → D-Fructose 6-phosphate [cytosol] + 2 Phosphate [periplasm]
   Genes: uhpT [ECOK1_4119]

102. Formaldehyde transport via diffusion (periplasm)
   Formaldehyde [periplasm] ⇌ Formaldehyde [cytosol]
   Genes: none (spontaneous)

103. Fructose transport via PEP:Pyr PTS (f6p generating) (periplasm)
   D-Fructose [periplasm] + Phosphoenolpyruvate [cytosol] → D-Fructose 6-phosphate [cytosol] + Pyruvate [cytosol]
   Genes: manX [ECOK1_1934] and manY [ECOK1_1935] and manZ [ECOK1_1936] and ptsH [ECOK1_2732] and ptsI [ECOK1_2733]

104. D-fructose transport via PEP:Pyr PTS (periplasm)
   D-Fructose [periplasm] + Phosphoenolpyruvate [cytosol] → D-Fructose 1-phosphate [cytosol] + Pyruvate [cytosol]
   Genes: fruA [ECOK1_2399] and fruB [ECOK1_2401] and ptsH [ECOK1_2732] and ptsI [ECOK1_2733]

105. Deoxyinosine transport in via proton symport (periplasm)
   Deoxyinosine [periplasm] + H+ [periplasm] → Deoxyinosine [cytosol] + H+ [cytosol]
   Genes: nupG [ECOK1_3353]

106. Enterochelin transport (secretion)
   Enterochelin [cytosol] + H+ [periplasm] → Enterochelin [periplasm] + H+ [cytosol]
   Genes: ECOK1_0603

107. L-fucose transport via proton symport (periplasm)
   L-Fucose [periplasm] + H+ [periplasm] ⇌ L-Fucose [cytosol] + H+ [cytosol]
   Genes: fucP [ECOK1_3177]

108. Fumarate transport via proton symport (2 H) (periplasm)
   Fumarate [periplasm] + 2 H+ [periplasm] → Fumarate [cytosol] + 2 H+ [cytosol]
   Genes: dctA [ECOK1_3968]

109. Fumarate transport via proton symport (3 H) (periplasm)
   Fumarate [periplasm] + 3 H+ [periplasm] → Fumarate [cytosol] + 3 H+ [cytosol]
   Genes: dcuA [ECOK1_4650] or dcuB [ECOK1_4634] or dcuC [ECOK1_0632]

110. Sn-glycerol-3-phosphoethanolamine transport via ABC system (periplasm)
   ATP [cytosol] + Sn-Glycero-3-phosphoethanolamine [periplasm] + H2O [cytosol] → ADP [cytosol] + Sn-Glycero-3-phosphoethanolamine [cytosol] + H+ [cytosol] + Phosphate [cytosol]
   Genes: ugpA [ECOK1_3874] and ugpB [ECOK1_3875] and ugpC [ECOK1_3872] and ECOK1_3873

111. Sn-glycerol-3-phosphoglycerol transport via ABC system (periplasm)
   ATP [cytosol] + Glycerophosphoglycerol [periplasm] + H2O [cytosol] → ADP [cytosol] + Glycerophosphoglycerol [cytosol] + H+ [cytosol] + Phosphate [cytosol]
   Genes: ugpA [ECOK1_3874] and ugpB [ECOK1_3875] and ugpC [ECOK1_3872] and ECOK1_3873

112. Sn-glycerol-3-phosphocholine transport via ABC system (periplasm)
   ATP [cytosol] + Sn-Glycero-3-phosphocholine [periplasm] + H2O [cytosol] → ADP [cytosol] + Sn-Glycero-3-phosphocholine [cytosol] + H+ [cytosol] + Phosphate [cytosol]
   Genes: ugpA [ECOK1_3874] and ugpB [ECOK1_3875] and ugpC [ECOK1_3872] and ECOK1_3873

113. Sn-glycerol-3-phosphoethanolamine transport via ABC system (periplasm)
   ATP [cytosol] + Sn-Glycero-3-phospho-1-inositol [periplasm] + H2O [cytosol] → ADP [cytosol] + Sn-Glycero-3-phospho-1-inositol [cytosol] + H+ [cytosol] + Phosphate [cytosol]
   Genes: ugpA [ECOK1_3874] and ugpB [ECOK1_3875] and ugpC [ECOK1_3872] and ECOK1_3873

114. Sn-glycerol-3-phosphoserine transport via ABC system (periplasm)
   ATP [cytosol] + Glycerophosphoserine [periplasm] + H2O [cytosol] → ADP [cytosol] + Glycerophosphoserine [cytosol] + H+ [cytosol] + Phosphate [cytosol]
   Genes: ugpA [ECOK1_3874] and ugpB [ECOK1_3875] and ugpC [ECOK1_3872] and ECOK1_3873

115. Na+/glutamate symport (periplasm)
   L-Glutamate [periplasm] + Sodium [periplasm] → L-Glutamate [cytosol] + Sodium [cytosol]
   Genes: gltS [ECOK1_4095]

116. 4-aminobutyrate/glutamate antiport (periplasm)
   4-Aminobutanoate [cytosol] + L-Glutamate [periplasm] ⇌ 4-Aminobutanoate [periplasm] + L-Glutamate [cytosol]
   Genes: gadC [ECOK1_1646]

117. 4-aminobutyrate transport in via proton symport (periplasm)
   4-Aminobutanoate [periplasm] + H+ [periplasm] → 4-Aminobutanoate [cytosol] + H+ [cytosol]
   Genes: gabP [ECOK1_3029]

118. L-glutamate transport via proton symport, reversible (periplasm)
   L-Glutamate [periplasm] + H+ [periplasm] ⇌ L-Glutamate [cytosol] + H+ [cytosol]
   Genes: gltP [ECOK1_4583]

119. Dimethyl sulfoxide transport via diffusion (periplasm)
   Dimethyl sulfoxide [periplasm] ⇌ Dimethyl sulfoxide [cytosol]
   Genes: none (spontaneous)

120. Glucose-6-phosphate transport via phosphate antiport (periplasm)
   D-Glucose 6-phosphate [periplasm] + 2 Phosphate [cytosol] → D-Glucose 6-phosphate [cytosol] + 2 Phosphate [periplasm]
   Genes: uhpT [ECOK1_4119]

121. D-galactonate transport via proton symport (periplasm)
   D-Galactonate [periplasm] + H+ [periplasm] → D-Galactonate [cytosol] + H+ [cytosol]
   Genes: ECOK1_4139

122. D-galactarte transport via proton symport, reversible (periplasm)
   D-Galactarate [periplasm] + H+ [periplasm] ⇌ D-Galactarate [cytosol] + H+ [cytosol]
   Genes: gudP [ECOK1_3164] or ECOK1_3550

123. D-gluconate transport via proton symport, reversible (periplasm)
   D-Gluconate [periplasm] + H+ [periplasm] ⇌ D-Gluconate [cytosol] + H+ [cytosol]
   Genes: gntU [ECOK1_3860] or gntT [ECOK1_3830] or idnT [ECOK1_4782]

124. Galactitol transport via PEP:Pyr PTS (periplasm)
   Galactitol [periplasm] + Phosphoenolpyruvate [cytosol] → Galactitol 1-phosphate [cytosol] + Pyruvate [cytosol]
   Genes: gatA [ECOK1_2323] and gatB [ECOK1_2322] and gatC [ECOK1_2321] and ptsH [ECOK1_2732] and ptsI [ECOK1_2733]

125. D-galacturonate transport via proton symport, reversible (periplasm)
   D-Galacturonate [periplasm] + H+ [periplasm] ⇌ D-Galacturonate [cytosol] + H+ [cytosol]
   Genes: ECOK1_3523

126. D-galactose transport via ABC system (periplasm), EC 3.6.3.17
   ATP [cytosol] + D-Galactose [periplasm] + H2O [cytosol] → ADP [cytosol] + D-Galactose [cytosol] + H+ [cytosol] + Phosphate [cytosol]
   Genes: (mglA [ECOK1_2380] and mglB [ECOK1_2381] and mglC [ECOK1_2379]) or (ECOK1_4746 and ECOK1_4743 and ECOK1_4744 and ECOK1_4745)

127. D-galactose transport in via proton symport (periplasm)
   D-Galactose [periplasm] + H+ [periplasm] → D-Galactose [cytosol] + H+ [cytosol]
   Genes: galP [ECOK1_3331]

128. D-glucarate transport via proton symport, reversible (periplasm)
   D-Glucarate [periplasm] + H+ [periplasm] ⇌ D-Glucarate [cytosol] + H+ [cytosol]
   Genes: ECOK1_3550 or gudP [ECOK1_3164]

129. D-glucuronate transport via proton symport, reversible (periplasm)
   D-Glucuronate [periplasm] + H+ [periplasm] ⇌ D-Glucuronate [cytosol] + H+ [cytosol]
   Genes: kdgT [ECOK1_4378] or ECOK1_3523

130. D-glucose transport via ABC system (periplasm), EC 3.6.3.17
   ATP [cytosol] + D-Glucose [periplasm] + H2O [cytosol] → ADP [cytosol] + D-Glucose [cytosol] + H+ [cytosol] + Phosphate [cytosol]
   Genes: mglA [ECOK1_2380] and mglB [ECOK1_2381] and mglC [ECOK1_2379]

131. D-glucose transport via PEP:Pyr PTS (periplasm)
   D-Glucose [periplasm] + Phosphoenolpyruvate [cytosol] → D-Glucose 6-phosphate [cytosol] + Pyruvate [cytosol]
   Genes: (crr [ECOK1_2734] and malX [ECOK1_1739] and ptsH [ECOK1_2732] and ptsI [ECOK1_2733]) or (crr [ECOK1_2734] and ptsG [ECOK1_1208] and ptsH [ECOK1_2732] and ptsI [ECOK1_2733]) or (manX [ECOK1_1934] and manY [ECOK1_1935] and manZ [ECOK1_1936] and ptsH [ECOK1_2732] and ptsI [ECOK1_2733])

132. D-Glucosamine 6-phosphate transport via phosphate antiport (periplasm)
   D-Glucosamine 6-phosphate [periplasm] + 2 Phosphate [cytosol] → D-Glucosamine 6-phosphate [cytosol] + 2 Phosphate [periplasm]
   Genes: uhpT [ECOK1_4119]

133. D-glucosamine transport via PEP:Pyr PTS (periplasm)
   D-Glucosamine [periplasm] + Phosphoenolpyruvate [cytosol] → D-Glucosamine 6-phosphate [cytosol] + Pyruvate [cytosol]
   Genes: manX [ECOK1_1934] and manY [ECOK1_1935] and manZ [ECOK1_1936] and ptsH [ECOK1_2732] and ptsI [ECOK1_2733]

134. D-glucose transport in via proton symport (periplasm)
   D-Glucose [periplasm] + H+ [periplasm] → D-Glucose [cytosol] + H+ [cytosol]
   Genes: galP [ECOK1_3331]

135. L-glutamine transport via ABC system (periplasm), EC 3.6.3.21
   ATP [cytosol] + L-Glutamine [periplasm] + H2O [cytosol] → ADP [cytosol] + L-Glutamine [cytosol] + H+ [cytosol] + Phosphate [cytosol]
   Genes: glnH [ECOK1_0814] and glnP [ECOK1_0813] and glnQ [ECOK1_0812]

136. Glyceraldehyde facilitated diffusion (periplasm)
   D-Glyceraldehyde [periplasm] ⇌ D-Glyceraldehyde [cytosol]
   Genes: ECOK1_4395

137. Glycine betaine transport via ABC system (periplasm)
   ATP [cytosol] + Glycine betaine [periplasm] + H2O [cytosol] → ADP [cytosol] + Glycine betaine [cytosol] + H+ [cytosol] + Phosphate [cytosol]
   Genes: ECOK1_2358 and ECOK1_2359 and ECOK1_2360 and ECOK1_2361

138. Glycine betaine transport via proton symport (periplasm)
   Glycine betaine [periplasm] + H+ [periplasm] → Glycine betaine [cytosol] + H+ [cytosol]
   Genes: proP [ECOK1_4623]

139. Sn-Glycerol 2-phosphate transport via ABC system (periplasm)
   ATP [cytosol] + Glycerol 2-phosphate [periplasm] + H2O [cytosol] → ADP [cytosol] + Glycerol 2-phosphate [cytosol] + H+ [cytosol] + Phosphate [cytosol]
   Genes: ugpA [ECOK1_3874] and ugpB [ECOK1_3875] and ugpC [ECOK1_3872] and ECOK1_3873

140. Sn-Glycerol 3-phosphate transport via ABC system (periplasm), EC 3.6.3.20
   ATP [cytosol] + Glycerol 3-phosphate [periplasm] + H2O [cytosol] → ADP [cytosol] + Glycerol 3-phosphate [cytosol] + H+ [cytosol] + Phosphate [cytosol]
   Genes: ugpA [ECOK1_3874] and ugpB [ECOK1_3875] and ugpC [ECOK1_3872] and ECOK1_3873

141. Glycerol-3-phosphate : phosphate antiporter (periplasm)
   Glycerol 3-phosphate [periplasm] + Phosphate [cytosol] → Glycerol 3-phosphate [cytosol] + Phosphate [periplasm]
   Genes: glpT [ECOK1_2474]

142. L-glutamate transport via ABC system (periplasm), EC 3.6.3.21
   ATP [cytosol] + L-Glutamate [periplasm] + H2O [cytosol] → ADP [cytosol] + L-Glutamate [cytosol] + H+ [cytosol] + Phosphate [cytosol]
   Genes: gltI [ECOK1_0658] and gltJ [ECOK1_0657] and gltK [ECOK1_0656] and gltL [ECOK1_0655]

143. D-glycerate transport via proton symport, reversible (periplasm)
   (R)-Glycerate [periplasm] + H+ [periplasm] ⇌ (R)-Glycerate [cytosol] + H+ [cytosol]
   Genes: gudP [ECOK1_3164] or ECOK1_3550

144. Glycolate transport via proton symport, reversible (periplasm)
   Glycolate [periplasm] + H+ [periplasm] ⇌ Glycolate [cytosol] + H+ [cytosol]
   Genes: glcA [ECOK1_3386]

145. Glycolate transport via sodium symport (periplasm)
   Glycolate [periplasm] + Sodium [periplasm] → Glycolate [cytosol] + Sodium [cytosol]
   Genes: actP [ECOK1_4572]

146. Guanosine transport in via proton symport (periplasm)
   Guanosine [periplasm] + H+ [periplasm] → Guanosine [cytosol] + H+ [cytosol]
   Genes: nupG [ECOK1_3353]

147. Glycerol transport via channel (periplasm)
   Glycerol [cytosol] ⇌ Glycerol [periplasm]
   Genes: ECOK1_4395 (can also be spontaneous)

148. Glycine transport in via proton symport (periplasm)
   Glycine [periplasm] + H+ [periplasm] → Glycine [cytosol] + H+ [cytosol]
   Genes: cycA [ECOK1_4728]

149. Glycine transport in via proton symport (periplasm)
   Glycine [periplasm] + H+ [periplasm] ⇌ Glycine [cytosol] + H+ [cytosol]

150. Glycine transport in via sodium symport (periplasm)
   Glycine [periplasm] + Sodium [periplasm] → Glycine [cytosol] + Sodium [cytosol]
   Genes: agcS [ECOK1_0007]

151. Guanine transport in via proton symport (periplasm)
   Guanine [periplasm] + H+ [periplasm] → Guanine [cytosol] + H+ [cytosol]
   Genes: yicE [ECOK1_4096]

152. Guanine transport via diffusion (periplasm)
   Guanine [periplasm] ⇌ Guanine [cytosol]

153. H2O transport via diffusion (periplasm)
   H2O [periplasm] ⇌ H2O [cytosol]
   Genes: aqpZ [ECOK1_0877] (can also be spontaneous)

154. H2s transport (periplasm)
   Hydrogen sulfide [cytosol] → Hydrogen sulfide [periplasm]
   Genes: none (spontaneous)

155. Hydrogen transport diffusion (periplasm)
   Hydrogen [periplasm] ⇌ Hydrogen [cytosol]
   Genes: none (spontaneous)

156. D-serine transport in via proton symport (periplasm)
   H+ [periplasm] + D-Serine [periplasm] → H+ [cytosol] + D-Serine [cytosol]
   Genes: cycA [ECOK1_4728]

157. Hexanoate transport via proton symport, reversible (periplasm)
   H+ [periplasm] + Hexanoate (n-C6:0) [periplasm] ⇌ H+ [cytosol] + Hexanoate (n-C6:0) [cytosol]
   Genes: ECOK1_2458

158. L-histidine transport via ABC system (periplasm), EC 3.6.3.21
   ATP [cytosol] + H2O [cytosol] + L-Histidine [periplasm] → ADP [cytosol] + H+ [cytosol] + L-Histidine [cytosol] + Phosphate [cytosol]
   Genes: hisJ [ECOK1_2542] and hisM [ECOK1_2540] and hisP [ECOK1_2539] and hisQ [ECOK1_2541]

159. L-histidine reversible transport via proton symport (periplasm)
   H+ [periplasm] + L-Histidine [periplasm] ⇌ H+ [cytosol] + L-Histidine [cytosol]
   Genes: aroP [ECOK1_0111]

160. L-lactate reversible transport via proton symport (periplasm)
   H+ [periplasm] + L-Lactate [periplasm] ⇌ H+ [cytosol] + L-Lactate [cytosol]
   Genes: glcA [ECOK1_3386]

161. L-homoserineserine efflux via proton symport
   H+ [periplasm] + L-Homoserine [cytosol] → H+ [cytosol] + L-Homoserine [periplasm]
   Genes: rhtA [ECOK1_0816] or rhtB [ECOK1_4274]

162. L-alanyl-D-glutamate transport in via proton symport (periplasm)
   L-alanine-D-glutamate [periplasm] + H+ [periplasm] → L-alanine-D-glutamate [cytosol] + H+ [cytosol]
   Genes: tppB [ECOK1_1752] or ECOK1_3928 or ECOK1_4642 or ECOK1_0712

163. L-alanyl-L-glutamate transport in via proton symport (periplasm)
   L-alanine-L-glutamate [periplasm] + H+ [periplasm] → L-alanine-L-glutamate [cytosol] + H+ [cytosol]
   Genes: tppB [ECOK1_1752] or ECOK1_3928 or ECOK1_4642 or ECOK1_0712

164. Hypoxanthine transport (periplasm)
   Hypoxanthine [periplasm] ⇌ Hypoxanthine [cytosol]

165. L-leucine transport via ABC system (periplasm)
   ATP [cytosol] + H2O [cytosol] + L-Leucine [periplasm] → ADP [cytosol] + H+ [cytosol] + L-Leucine [cytosol] + Phosphate [cytosol]
   Genes: (livF [ECOK1_3876] and livG [ECOK1_3877] and ECOK1_3879 and livJ [ECOK1_3883] and livM [ECOK1_3878]) or (livF [ECOK1_3876] and livG [ECOK1_3877] and ECOK1_3879 and livK [ECOK1_3880] and livM [ECOK1_3878])

166. L-leucine reversible transport via proton symport (periplasm)
   H+ [periplasm] + L-Leucine [periplasm] ⇌ H+ [cytosol] + L-Leucine [cytosol]
   Genes: brnQ [ECOK1_0381]

167. Lipoate transport via proton symport (periplasm)
   H+ [periplasm] + Lipoate [periplasm] → H+ [cytosol] + Lipoate [cytosol]

168. L-idonate transport via proton symport, reversible (periplasm), EC 3.6.3
   H+ [periplasm] + L-Idonate [periplasm] ⇌ H+ [cytosol] + L-Idonate [cytosol]
   Genes: idnT [ECOK1_4782]